Reaction: H2O + L-Valine + O2 <-> NH3 + H2O2 + alpha-Ketovaline (SABIO-RK)
MetaNetX Reaction: MNXR134173
Rhea Reaction: 61254

Daboia russelii: L-amino-acid oxidase (EC 1.4.3.2), G8XQX1. Source: Cloning, characterization and mutagenesis of Russell's viper venom L-amino acid oxidase: Insights into its catalytic mechanism (PMID 21802487).
  - O2 + L-Valine + H2O => H2O2 + alpha-Ketovaline + NH3; tissue venom; cofactor FAD; rate law Michaelis-Menten; pH 7.5, 25 °C; concentration(L-Valine) 3e-08 to 9.79e-05 M, Km(L-Valine) 0.01392 M, kcat/Km(L-Valine) 110 M^-1 s^-1, concentration(unknown compound) 0.002 mg/ml
Naja kaouthia: L-amino-acid oxidase (EC 1.4.3.2), P0C2D4. Source: Purification and properties of the L-amino acid oxidase from monocellate cobra (Naja naja kaouthia) venom (PMID 1612186).
  - O2 + H2O + L-Valine => alpha-Ketovaline + H2O2 + NH3; tissue venom; rate law Michaelis-Menten; pH 8.5, 25 °C; concentration(unknown compound) 0.0024 mg/ml, Km(L-Valine) 0.01667 M, kcat/Km(L-Valine) 75 M^-1 s^-1, kcat 1.25 s^-1
Ophiophagus hannah: L-amino-acid oxidase (EC 1.4.3.2).
  - O2 + H2O + L-Valine => alpha-Ketovaline + H2O2 + NH3; rate law Michaelis-Menten; pH 8.5, 25 °C; concentration(unknown compound) 0.005 mg/ml, kcat 5.8 s^-1, kcat/Km(L-Valine) 806 M^-1 s^-1, Km(L-Valine) 0.0071 M